GDF9
Organism: Homo sapiens
Identifier: O60383
Protein name: Growth/differentiation factor 9

Regulation collected from pathway and interaction resources:
BMPR1A (Bone morphogenetic protein receptor type-1A) acts on GDF9 [HINT, HPRD, PhosphoPoint; PMID 10712517, 12135884]
ACVR2A (Activin receptor type-2A) acts on GDF9 [HPRD, PhosphoPoint; PMID 12135884]
BMPR1B (Bone morphogenetic protein receptor type-1B) acts on GDF9 [HPRD, PhosphoPoint; PMID 12135884]
BMPR2 (Bone morphogenetic protein receptor type-2) acts on GDF9 [HPRD, PhosphoPoint; PMID 12135884]
TRIB3 (Tribbles homolog 3) acts on GDF9 [HPRD, PhosphoPoint, SPIKE; PMID 16169070]
Small molecules without a cited paper, each acts on GDF9: 5352062, 6918638, 6918837 [CancerDrugsDB]
Binding partners, no direction known: ADPGK [HPRD, SPIKE; PMID 16169070, 16713569]; BMP15 [HINT, HPRD; PMID 12446716, 14970198]; BTBD2 [HPRD, SPIKE; PMID 16169070]; CDKN2C [HPRD, SPIKE; PMID 16169070]; CRELD1 [HPRD, SPIKE; PMID 16169070]; CRIPTO [HPRD, SPIKE; PMID 16169070]; DLEU1 [HPRD, SPIKE; PMID 16169070]; FOXG1 [HPRD, SPIKE; PMID 16169070]; GADD45G [HPRD, SPIKE; PMID 15383276, 16713569]; ILF3 [HPRD, SPIKE; PMID 16169070]; KDM1A [HPRD, SPIKE; PMID 16169070]; KIF22 [HPRD, SPIKE; PMID 16169070]; LSM3 [HPRD, SPIKE; PMID 16169070]; MOB4 [HPRD, SPIKE; PMID 16169070]; MPHOSPH6 [HPRD, SPIKE; PMID 16169070]; MYCBP [HPRD, SPIKE; PMID 16169070]; NDUFB9 [HPRD, SPIKE; PMID 16169070]; PAFAH1B3 [HPRD, SPIKE; PMID 16169070]; PCDHA4 [HPRD, SPIKE; PMID 16169070]; PMF1 [HPRD, SPIKE; PMID 16169070]; PRKRA [HPRD, SPIKE; PMID 16169070]; PSMD11 [HPRD, SPIKE; PMID 16169070]; RAB27A [HPRD, SPIKE; PMID 16169070]; RSRC1 [HPRD, SPIKE; PMID 16169070]; S100A8 [HPRD, SPIKE; PMID 16169070]; SAT1 [HPRD, SPIKE; PMID 16169070]; SERPINB9 [HPRD, SPIKE; PMID 16169070]; SMN1 [HPRD, Lit-BM-17, SPIKE; PMID 16169070, 21900206]; SNRPG [HPRD, SPIKE; PMID 16169070]; STRN4 [HPRD, SPIKE; PMID 16169070]
Binding partners, no direction known: TK1 [HPRD, Lit-BM-17, SPIKE; PMID 16169070, 21900206]

Intercellular roles and location: extracellular, intracellular, ligand, secreted